MNXR116328: RXN-10111.c

Reaction: a reduced two electron carrier + 2,5-dichlorophenol = 3-chlorophenol + chloride + Acceptor
Not balanced or not checked.
Compounds:
- a reduced two electron carrier (MNXM36; metacycM:Donor-H2), H4*, charge 0, SMILES [H][*]([H])([H])[H]
- 2,5-dichlorophenol (MNXM6682; chebi:27929), C6H4Cl2O, charge 0, SMILES OC1=CC(Cl)=CC=C1Cl
- 3-chlorophenol (MNXM6789; chebi:38855), C6H5ClO, charge 0, SMILES OC1=CC(Cl)=CC=C1
- chloride (MNXM735978; chebi:17996), Cl, charge -1, SMILES [Cl-]
- Acceptor (MNXM8975; keggC:C00028)
EC numbers: 1.21.99.M3; 1.97.1.-

The same reaction in each source database:
- MetaCyc RXN-10111: 3-chlorophenol + chloride + an oxidized electron carrier <= 2,5-dichlorophenol + a reduced two electron carrier
- ModelSEED rxn20862 (RXN-10111.c): 2,5-DCP + Donor-H2 = Cl- + 3-Chlorophenol + Acceptor
